Type: protein
Organism: Homo sapiens

Targets:
1. [this protein] increases the expression of BMP2 by transcriptional regulation (indirect). PMID 22298955, PMID 15780951
2. [this protein] increases the expression of TGFB1 by transcriptional regulation (indirect). PMID 15780951, PMID 22298955

Regulator: FGF9
Identifier: P31371
Protein name: Fibroblast growth factor 9